A compound

[Properties]
* Formula: C21H42O3
* Exact mass: 342.3134
* Mol weight: 342.56

[Classification]
* Lipids > GL  Glycerolipids > GL01 Monoradylglycerols > GL0102 Monoalkylglycerols

Name of this compound: 1-O-Octadec-9-enyl glycerol
KEGG compound C13860
Also called: Selachyl alcohol

[Cross-references]
* CAS: 34783-94-3
* PubChem: 854105
* ChEBI: 34116
* NIKKAJI: J244.517D
